A compound

## Properties
- Formula: C20H30O6
- Exact mass: 366.2042
- Mol weight: 366.45

Name of this compound: Bis(2-butoxyethyl)phthalate
KEGG compound C15438
Also called: beta-Butoxyethyl phthalate

## Cross-references
- CAS: 117-83-9
- PubChem: 17396435
- NIKKAJI: J47.944F
